Pathway: riboflavin biosynthesis
Organism: Levilactobacillus brevis (strain ATCC 367 / BCRC 12310 / CIP 105137 / JCM 1170 / LMG 11437 / NCIMB 947 / NCTC 947) (Lactobacillus brevis)

Class: Cofactor biosynthesis

Sub-pathway: riboflavin from 2-hydroxy-3-oxobutyl phosphate and 5-amino-6-(D-ribitylamino)uracil
Step 1 of 2: 6,7-dimethyl-8-ribityllumazine synthase, gene ribH (LVIS_1650), UniProt Q03PZ7, EC 2.5.1.78
  (2S)-2-hydroxy-3-oxobutyl phosphate + 5-amino-6-(D-ribitylamino)uracil = 6,7-dimethyl-8-(1-D-ribityl)lumazine + phosphate + 2 H2O + H(+) [RHEA:26152]
  Evidence for the pathway: by sequence model
